Caption: Regulation of glycolysis and glucose transporters in breast cancer. Important signaling pathways regulating glycolysis and glucose transporters in breast cancer are the PI3K/AKT, AMPK, and mTOR pathways. PI3K/AKT pathway activated by 17-estradiol (E2) or genetic mutations increases expression of PFK2 and GLUT. AMPK pathway activated in breast cancer transports GLUT4 to cell membrane through activation of PFK-2 and increases GLUT expression. mTORC1 among the mTOR complex increases the expression of PFK by activating HIF-1α. mTORC2 either activates AKT or increases GLUT1 expression. Transcription factors regulating glucose metabolism in breast cancer are c-myc, p53, and HIF-1α. As such, breast cancer with p53 mutation shows increased expression of GLUT because c-myc induces increased expression of GLUT, HK, and PFK, and p53 suppresses expression of GLUT. Lastly, activated HIF-1α increases expressions of HK, PFK, LDHA, and GLUT, and suppresses mitochondrial function by activating PKD1 and MXII. PI3K, phosphoinositide 3-kinase; AKT, Ak strain transforming protein kinase B; AMPK, AMP-activated protein kinase; mTOR, mechanistic target of rapamycins; PFK, phosphofructokinase; HIF, hypoxia-inducible factor; HK, hexokinase; LDHA, lactate dehydrogenase A; PKD1, pyruvate dehydrogenase kinase 1; MXI1, MAX interactor 1.
Paper: Glucose Metabolism and Glucose Transporters in Breast Cancer. Eunah Shin, et al. Front Cell Dev Biol. 2021;9:728759. PMC8450384, F2
Pathway figure: Glucose Metabolism and Glucose Transporters in Breast Cancer
